3,8-divinyl protochlorophyllide a (cpd40033) in ModelSEED biochemistry

formula C35H29MgN4O5, charge -1; SMILES C=CC1=C(C)C2=Cc3c(C=C)c(C)c4[n]3[Mg-2]35[n]6c(c(C)c7c6=C(C6=[N+]3C(=C4)C(C)=C6CCC(=O)[O-])C(C(=O)OC)C7=O)=CC1=[N+]25; InChIKey BEDUNPOBPZAZEH-OVIFBKGPSA-N

ChEBI 58632

Formed in:
- NADPH + O2 + H+ + Mg-13(1)-oxoprotoporphyrin 13-monomethyl ester <=> 2 H2O + NADP + 3,8-divinyl protochlorophyllide a (rxn49091)
- 3 NADPH + 3 O2 + 3 H+ + Mg-protoporphyrin IX 13-monomethyl ester => 5 H2O + 3 NADP + 3,8-divinyl protochlorophyllide a (rxn50156)
- NADP + protochlorophyllide a <=> NADPH + H+ + 3,8-divinyl protochlorophyllide a (rxn52708)
- protochlorophyllide a + 2 oxidized [2Fe-2S]-[ferredoxin] <=> 2 H+ + 3,8-divinyl protochlorophyllide a + 2 reduced [2Fe-2S]-[ferredoxin] (rxn52711)
- H2O + 3 S-Adenosyl-L-methionine + Mg-protoporphyrin IX 13-monomethyl ester <=> 3 L-Methionine + 3 H+ + 3 5'-Deoxyadenosine + 3,8-divinyl protochlorophyllide a (rxn52746)
- S-Adenosyl-L-methionine + Mg-13(1)-oxoprotoporphyrin 13-monomethyl ester <=> L-Methionine + H+ + 5'-Deoxyadenosine + 3,8-divinyl protochlorophyllide a (rxn52749)